A biosynthetic gene cluster
Organism: Trichoderma virens Gv29-8 (NCBI taxon 413071)
Biosynthetic class: PKS
Locus: ABDF02000086.1, positions 515705-547462
Annotation: completeness unknown, quality questionable.

Genes, in cluster order
TRIVIDRAFT_47190 (EHK18427.1; 341 aa, + strand): hypothetical protein. predicted role: biosynthetic, additional
TRIVIDRAFT_47153 (EHK18428.1; 271 aa, + strand): hypothetical protein. predicted role: biosynthetic, additional
TRIVIDRAFT_81025 (EHK18429.1; 646 aa, + strand): hypothetical protein
TRIVIDRAFT_68450 (EHK18430.1; 510 aa, - strand): hypothetical protein. predicted role: biosynthetic, additional
TRIVIDRAFT_68451 (EHK18431.1; 219 aa, + strand): hypothetical protein
TRIVIDRAFT_47324 (EHK18432.1; 345 aa, - strand): hypothetical protein. predicted role: biosynthetic, additional; domain order PKS_KR
TRIVIDRAFT_134898 (EHK18433.1; 451 aa, + strand): hypothetical protein. predicted role: biosynthetic, additional
TRIVIDRAFT_47601 (EHK18434.1; 551 aa, - strand): hypothetical protein. predicted role: biosynthetic, additional; domains p450
TRIVIDRAFT_225746 (EHK18435.1; 287 aa, + strand): hypothetical protein. predicted role: biosynthetic, additional
TRIVIDRAFT_194203 (EHK18436.1; 194 aa, - strand): hypothetical protein
TRIVIDRAFT_158432 (EHK18437.1; 249 aa, - strand): hypothetical protein. predicted role: biosynthetic, additional
TRIVIDRAFT_47407 (EHK18438.1; 2381 aa, + strand): putative polyketide synthase. predicted role: biosynthetic; domain order PKS_KS(Iterative-KS) - PKS_AT - PKS_DH - PKS_ER - PKS_KR - PKS_PP

References: PMID 31790246

This cluster makes trichoxide (MIBiG BGC0002233).

Compounds
trichoxide: SMILES CCCCC/C=C/C=C/C=C/C1=C(CO)[C@@H](O)[C@H]2O[C@H]2[C@@H]1O; database ids pubchem:155920167, npatlas:NPA032906